Rab9 effector protein with kelch motifs (gene RABEPK, UniProt Q7Z6M1, HMDBP08514, locus 9q33.3); also called 40 kDa Rab9 effector protein, p40

Organism: Homo sapiens
Location: Cytoplasm; Endosome membrane
General function: Involved in protein binding
Specific function: Rab9 effector required for endosome to trans-Golgi network (TGN) transport
Domains: Kelch_1 (PF01344), Kelch_2 (PF07646)

Associated metabolites:
Guanosine triphosphate

Gene Ontology:
Function: protein binding; binding

References:
PMID 15489334, PMID 15164053, PMID 17974005, PMID 9230071, PMID 14530284, PMID 16769818